Receptor: Stab2
Organism: Mus musculus
Protein name: Stabilin-2

Ligands in cell-cell communication lists:
1. Vwf (von Willebrand factor): listed by CellTalkDB, ConnectomeDB2025, LIANA mouse consensus; PMID 30124466
2. Postn (Periostin): listed by ConnectomeDB2025; inferred from the human pair; PMID 36325910
3. Reln (Reelin): listed by ConnectomeDB2025; inferred from the human pair; PMID 36325910
4. Tgfbi (Transforming growth factor-beta-induced protein ig-h3): listed by ConnectomeDB2025; inferred from the human pair; PMID 36325910